Thermodynamics of the reactions of penicillin amidase (EC 3.5.1.11), NIST TECRDB

phenylacetyl-L-phenylglycine(aq) + H2O(l) = phenylacetic acid(aq) + L-phenylglycine(aq)
  Rekharsky M.V.; Egorov A.M.; Gal'chenko G.L.; Thermochim. Acta; 112 151 (1987). Method: calorimetry. Buffer: phosphate (0.05 mol dm-3).
  - ΔH -8.58 kJ/mol, T 298.15 K, pH 6.86
penicillin G(aq) + H2O(l) = 6-aminopenicillanic acid(aq) + phenylacetic acid(aq)
  Tewari Y.B.; Goldberg R.N.; Biophys. Chem.; 29 245 (1988). Method: calorimetry. Buffer: phosphate (0.1 mol dm-3).
  - ΔH 19.73 kJ/mol, T 298.15 K, pH 6.00
  - ΔH 22.95 kJ/mol, T 298.15 K, pH 6.54
  - ΔH 23.80 kJ/mol, T 298.15 K, pH 7.00
  - ΔH 19.63 kJ/mol, T 304.40 K, pH 6.00
  - ΔH 22.91 kJ/mol, T 304.40 K, pH 6.54
  - ΔH 23.44 kJ/mol, T 304.40 K, pH 7.00
  - ΔH 23.26 kJ/mol, T 304.40 K, pH 7.44
  - ΔH 19.60 kJ/mol, T 310.15 K, pH 6.00
  - ΔH 22.61 kJ/mol, T 310.15 K, pH 6.54
  - ΔH 23.48 kJ/mol, T 310.15 K, pH 7.00
penicillin G(aq) + H2O(l) = 6-aminopenicillanic acid(aq) + phenylacetic acid(aq)
  Tewari Y.B.; Goldberg R.N.; Biophys. Chem.; 29 245 (1988). Method: HPLC. Buffer: phosphate (0.1 mol dm-3).
  - K' 0.33, T 292.15 K, pH 6.67, rating A
  - K' 0.275, T 292.15 K, pH 6.68, rating A
  - K' 0.579, T 304.15 K, pH 6.68, rating A
  - K' 0.221, T 310.15 K, pH 6.1, rating A
  - K' 0.194, T 310.15 K, pH 6.02, rating A
  - K' 0.416, T 310.15 K, pH 6.3, rating A
  - K' 0.247, T 310.15 K, pH 6.07, rating A
  - K' 0.644, T 310.15 K, pH 6.68, rating A
  - K' 0.565, T 310.15 K, pH 6.59, rating A
  - K' 0.536, T 310.15 K, pH 6.46, rating A
  - K' 1.71, T 310.15 K, pH 7.05, rating A
  - K' 7.46, T 310.15 K, pH 7.55, rating A
  - K' 4.16, T 310.15 K, pH 7.32, rating A
  - K' 0.725, T 316.15 K, pH 6.59, rating A
  - K' 1.19, T 322.15 K, pH 6.75, rating A
  - K' 0.776, T 322.15 K, pH 6.53, rating A
  - K' 0.694, T 310.15 K, pH 6.54, rating A
  - K' 0.59, T 310.15 K, pH 6.43, rating A
  - K' 0.469, T 304.15 K, pH 6.54, rating A
  - K' 0.756, T 310.15 K, pH 6.61, rating A
  - K' 1.051, T 310.15 K, pH 6.74, rating A
  - K' 0.445, T 298.15 K, pH 6.71, rating A
  - K' 0.382, T 298.15 K, pH 6.59, rating A
  - K' 0.524, T 310.15 K, pH 6.39, rating A
  - K' 0.879, T 316.15 K, pH 6.65, rating A
  - K' 1.13, T 310.15 K, pH 6.85, rating A
penicillin G(aq) + H2O(l) = 6-aminopenicillanic acid(aq) + phenylacetic acid(aq)
  Berezin I.V.; Klyesov A.A.; Margolin A.L.; Nys P.C.; Savitskaya E.M.; Shvyadas V.K.; Antibiotiki; 21 519 (1976).
  - K' 0.022, T 298.15 K, pH 6, rating C
  - K' 0.003, T 298.15 K, pH 5, rating C
penicillin G(aq) + H2O(l) = 6-aminopenicillanic acid(aq) + phenylacetic acid(aq)
  Svedas V.K.; Margolin A.L.; Berezin I.V.; Enzyme Microb. Technol.; 2 138 (1980). Method: spectrophotometry. Buffer: citrate.
  - K' 0.004, T 298.15 K, pH 5, rating B
  - K' 0.02, T 298.15 K, pH 6, rating B
phenoxymethylpenicillin-(aq) + H2O(l) = 6-aminopenicillanate-(aq) + phenoxyacetate(aq)
  Haagensen P.; Karlsen L.G.; Petersen J.; Villadsen J.; Biotechnol. Bioeng.; 25 1873 (1983).
  - K 0.00128, T 298.15 K, pH 6.37, rating C
penicillin G-(aq) + H2O(l) = 6-aminopenicillanic acid-(aq) + phenylacetic acid(aq)
  Haagensen P.; Karlsen L.G.; Petersen J.; Villadsen J.; Biotechnol. Bioeng.; 25 1873 (1983).
  - K 0.0003, T 298.15 K, pH 6.5, rating C
cephalothin(aq) + H2O(l) = 2-thienylacetic acid(aq) + 7-aminocephalosporanic acid(aq)
  Svedas V.K.; Margolin A.L.; Berezin I.V.; Enzyme Microb. Technol.; 2 138 (1980). Method: spectrophotometry. Buffer: citrate.
  - K' 0.007, T 298.15 K, pH 5, rating B
amoxicillin(aq) + H2O(l) = 6-aminopenicillanic acid(aq) + D-(4-hydroxyphenyl)glycine(aq)
  Diender M.B.; Straathof A.J.J.; van der Wielen L.A.M.; Ras C.; Heijnen J.J.; J. Mol. Catal. B: Enzymatic; 5 249 (1998). Method: chromatography.
  - K 6.67, T 298.15 K, pH 5.6, rating A
  - K 4.83, T 298.15 K, pH 5.6, rating A
  - K 8.06, T 298.15 K, pH 5.6, rating A
  - K 20.4, T 298.15 K, pH 6, rating A
  - K 2.09, T 298.15 K, pH 5.1, rating A
  - K 15, T 298.15 K, pH 6, rating A
  - K 1.85, T 298.15 K, pH 5.1, rating A
phenylacetylglycine(aq) + H2O(l) = phenylacetic acid(aq) + glycine(aq)
  Svedas V.K.; Margolin A.L.; Berezin I.V.; Enzyme Microb. Technol.; 2 138 (1980). Method: spectrophotometry. Buffer: citrate.
  - K' 1.2, T 298.15 K, pH 7, rating B
amoxicillin(aq) + H2O(l) = 6-aminopenicillanic acid(aq) + D-4-hydroxyphenylglycine(aq)
  Diender M.B.; Straathof A.J.J.; van der Wielen L.A.M.; Ras C.; Heijnen J.J.; J. Mol. Catal. B: Enzymatic; 5 249 (1998). Method: HPLC. Buffer: K2HPO4 (0.1 mol dm-3) + NaOH or HCl.
  - K' 7.04, T 298.15 K, pH 5.6, rating A
  - K' 17.7, T 298.15 K, pH 6, rating A
  - K' 2.86, T 298.15 K, pH 5, rating A